Receptor: GPR151
Organism: Homo sapiens
Protein name: G protein-coupled receptor 151

Ligands in cell-cell communication lists:
- GAL (Galanin peptides): listed by Baccin 2019 (via LIANA), CellPhoneDB (via LIANA), CellTalkDB, Cellinker (via LIANA), EMBRACE (via LIANA), LIANA consensus, LRdb, NicheNet v1, NicheNet v2, OmniPath ligrecextra, Qiao 2014, Ramilowski 2015, connectomeDB2020, iTALK; secreted ligand; literature supported; predicted; PMID 15111018
- CCL4L1 (C-C motif chemokine 4-like): listed by CellPhoneDB (via LIANA), LIANA consensus
- (-)-Morphine: listed by MetaLinksDB; metabolite binding; score 382
- 2-Arachidonyl Glycerol ether: listed by MetaLinksDB; metabolite binding; score 205
- Acetaldehyde: listed by MetaLinksDB; metabolite binding; score 322
- Adenosine: listed by MetaLinksDB; metabolite binding; score 237
- Alfentanil: listed by MetaLinksDB; metabolite binding; score 273
- Amitriptyline: listed by MetaLinksDB; metabolite binding; score 286
- Amoxapine: listed by MetaLinksDB; metabolite binding; score 214
- Amphetamine: listed by MetaLinksDB; metabolite binding; score 275
- Anandamide: listed by MetaLinksDB; metabolite binding; score 211
- Carvedilol: listed by MetaLinksDB; metabolite binding; score 274
- Chlorpromazine: listed by MetaLinksDB; metabolite binding; score 267
- Ciprofloxacin: listed by MetaLinksDB; metabolite binding; score 282
- Clenbuterol: listed by MetaLinksDB; metabolite binding; score 276
- Cyclohexylamine: listed by MetaLinksDB; metabolite binding; score 307
- D-Mannose: listed by MetaLinksDB; metabolite binding; score 322
- Desipramine: listed by MetaLinksDB; metabolite binding; score 280
- Dopamine: listed by MetaLinksDB; metabolite binding; score 410
- Glycine: listed by MetaLinksDB; metabolite binding; score 283
- Histamine: listed by MetaLinksDB; metabolite binding; score 374; metabolite activation
- Norepinephrine: listed by MetaLinksDB; metabolite binding; score 249
- Nortriptyline: listed by MetaLinksDB; metabolite binding; score 286
- Oxymetazoline: listed by MetaLinksDB; metabolite binding; score 270
- PA(16:0/16:0): listed by MetaLinksDB; metabolite binding; score 322
- PE(16:0/16:0): listed by MetaLinksDB; metabolite binding; score 322
- Palmitic acid: listed by MetaLinksDB; metabolite binding; score 467; metabolite activation
- Polyoxyethylene 40 monostearate: listed by MetaLinksDB; metabolite binding; score 287
- Prazosin: listed by MetaLinksDB; metabolite binding; score 366
- Prostaglandin E1: listed by MetaLinksDB; metabolite binding; score 271
- Prostaglandin E2: listed by MetaLinksDB; metabolite binding; score 309
- Retinal: listed by MetaLinksDB; metabolite binding; score 322
- Serotonin: listed by MetaLinksDB; metabolite binding; score 310
- Tamsulosin: listed by MetaLinksDB; metabolite binding; score 325
- Thioproperazine: listed by MetaLinksDB; metabolite binding; score 275
- Thymidine: listed by MetaLinksDB; metabolite binding; score 205
- Trazodone: listed by MetaLinksDB; metabolite binding; score 209
- Trehalose: listed by MetaLinksDB; metabolite binding; score 322
- Valsartan: listed by MetaLinksDB; metabolite binding; score 417; metabolite activation
- beta-Ionone: listed by MetaLinksDB; metabolite binding; score 322